BNA6 (SGD:S000001943)
Organism: Saccharomyces cerevisiae S288C
Type: Gene Ontology causal activity model

Annotated activities:
- BNA6 acts in 'de novo' NAD+ biosynthetic process from L-aspartate [genetic interaction: PMID 12062417]
- BNA6 has nicotinate-nucleotide diphosphorylase (carboxylating) activity [mutant phenotype: PMID 12062417]
Other statements:
- BNA6 (located in cytoplasm) [high throughput direct assay: PMID 14562095]
- BNA6 (located in nucleus) [high throughput direct assay: PMID 14562095]